Pathway: selenocysteinyl-tRNA(Sec) biosynthesis
Organism: Limosilactobacillus reuteri subsp. reuteri (strain JCM 1112) (Lactobacillus reuteri)

Class: Aminoacyl-tRNA biosynthesis

Sub-pathway: L-seryl-tRNA(Sec) from L-serine and tRNA(Sec)
Step 1 of 1: Serine--tRNA ligase, gene serS (LAR_0091), UniProt B2G575, EC 6.1.1.11
  tRNA(Ser) + L-serine + ATP = L-seryl-tRNA(Ser) + AMP + diphosphate + H(+) [RHEA:12292]
  tRNA(Sec) + L-serine + ATP = L-seryl-tRNA(Sec) + AMP + diphosphate + H(+) [RHEA:42580]
  Location: Cytoplasm
  Function: Catalyzes the attachment of serine to tRNA(Ser). Is also able to aminoacylate tRNA(Sec) with serine, to form the misacylated tRNA L-seryl-tRNA(Sec), which will be further converted into selenocysteinyl-tRNA(Sec).
  Evidence for the pathway: by sequence model
